N-Acetyl-D-glucosamine = N-Acetyl-D-mannosamine ( Aminosugars metabolism )
Source: INOH, through Pathway Commons. Organism: Homo sapiens.
Genes (1): RENBP
Small molecules (2): ManNAc; N-acetyl-D-glucosamine
The pairs below are inferred automatically from reactions and complexes. Any citations are for those, not for the pair itself. Where INOH names a whole class, such as kinases, every member is listed, tested or not.

Binary relations derived from the pathway's reactions:
- Each of ManNAc, N-acetyl-D-glucosamine is consumed under control of RENBP.
- ManNAc is used to produce N-acetyl-D-glucosamine.
- N-acetyl-D-glucosamine is used to produce ManNAc.
- RENBP controls production of ManNAc, N-acetyl-D-glucosamine.